MNXR163816: palmitate:holo-[(hydroxy)phthioceranic acid synthase] ligase

Reaction: diphosphate (MNXM11) + AMP (MNXM728294) + Stearoyl-[(hydroxy)phthioceranic acid synthase] (MNXM743709) = Peptidyl-carrier protein (MNXM162583) + octadecanoate (MNXM236) + ATP (MNXM3)
Not balanced or not checked.
EC numbers: 6.2.1.57 (long-chain fatty acid adenylase/transferase FadD23)

The same reaction in each source database:
- KEGG R12395 (palmitate:holo-[(hydroxy)phthioceranic acid synthase] ligase): ATP + Octadecanoic acid + Peptidyl-carrier protein <=> AMP + Diphosphate + Stearoyl-[(hydroxy)phthioceranic acid synthase]
